Reaction: Trospium chloride <-> Trospium chloride (SABIO-RK)

Homo sapiens: enzyme, SLC22A1 (O15245). Source: Amino acids in transmembrane helix 1 confer major functional differences between human and mouse orthologs of the polyspecific membrane transporter OCT1 (PMID 35469921).
  - Trospium chloride => Trospium chloride
Mus musculus: enzyme, Slc22a1 (O08966). Source: Amino acids in transmembrane helix 1 confer major functional differences between human and mouse orthologs of the polyspecific membrane transporter OCT1 (PMID 35469921).
  - Trospium chloride => Trospium chloride